Mycoplasma genitalium G37: transport reactions

Source: MgenCyc

Reactions:
- hydrogen ion [e] + L-tryptophan [e] <=> hydrogen ion [c] + L-tryptophan [c] (TX_AROP11)
   enzyme: L-phenylalanine reversible transport via proton symport, encoded by amino acid-polyamine-organocation (APC) permease (MG_226); located in m
- hydrogen ion [e] + L-phenylalanine [e] <=> hydrogen ion [c] + L-phenylalanine [c] (TX_AROP12)
   enzyme: L-tryptophan reversible transport via proton symport, encoded by amino acid-polyamine-organocation (APC) permease (MG_226); located in m
- hydrogen ion [e] + L-tyrosine [e] <=> hydrogen ion [c] + L-tyrosine [c] (TX_AROP13)
   enzyme: L-tyrosine reversible transport via proton symport, encoded by amino acid-polyamine-organocation (APC) permease (MG_226); located in m
- hydrogen ion [e] + L-tryptophan [e] <=> hydrogen ion [c] + L-tryptophan [c] (TX_AROP21)
   enzyme: L-phenylalanine reversible transport via proton symport, encoded by amino acid-polyamine-organocation (APC) permease (MG_225); located in m
- hydrogen ion [e] + L-phenylalanine [e] <=> hydrogen ion [c] + L-phenylalanine [c] (TX_AROP22)
   enzyme: L-tryptophan reversible transport via proton symport, encoded by amino acid-polyamine-organocation (APC) permease (MG_225); located in m
- hydrogen ion [e] + L-tyrosine [e] <=> hydrogen ion [c] + L-tyrosine [c] (TX_AROP23)
   enzyme: L-tyrosine reversible transport via proton symport, encoded by amino acid-polyamine-organocation (APC) permease (MG_225); located in m
- ATP [c] + cobalt ion [e] + water [c] => ADP [c] + cobalt ion [c] + hydrogen ion [c] + phosphate [c] (TX_Cbi_Co)
   enzyme: cobalt transport via ABC system, encoded by metal ion (cobalt) ABC transporter, ATP-binding protein, putative (MG_179) + metal ion (cobalt) ABC transporter, ATP-binding protein, putative (MG_180) + metal ion (cobalt) ABC transporter, permease protein (MG_181); located in m
- ATP [c] + water [c] + nickel [e] => ADP [c] + hydrogen ion [c] + nickel [c] + phosphate [c] (TX_Cbi_Ni)
   enzyme: nickel transport via ABC system, encoded by metal ion (cobalt) ABC transporter, permease protein, putative (MG_302) + metal ion (cobalt) ABC transporter, ATP-binding protein, putative (MG_303) + metal ion (cobalt) ABC transporter, ATP-binding protein, putative (MG_304); located in m
- 2 dAp-dAp [e] + water [e] => 2 dAMP [e] + dAp-dAp [c] + hydrogen ion [e] (TX_ComEC_dApdAp)
   enzyme: DNA internalization (dApdAp), encoded by DNA internalization-related competence protein ComEC/Rec2 (MG_316); located in m
- 2 dCp-dCp [e] + water [e] => 2 dCMP [e] + dCp-dCp [c] + hydrogen ion [e] (TX_ComEC_dCpdCp)
   enzyme: DNA internalization (dCpdCp), encoded by DNA internalization-related competence protein ComEC/Rec2 (MG_316); located in m
- 2 dGp-dGp [e] + water [e] => 2 dGMP [e] + dGp-dGp [c] + hydrogen ion [e] (TX_ComEC_dGpdGp)
   enzyme: DNA internalization (dGpdGp), encoded by DNA internalization-related competence protein ComEC/Rec2 (MG_316); located in m
- 2 dTp-dTp [e] + water [e] => 2 dTMP [e] + dTp-dTp [c] + hydrogen ion [e] (TX_ComEC_dTpdTp)
   enzyme: DNA internalization (dTpdTp), encoded by DNA internalization-related competence protein ComEC/Rec2 (MG_316); located in m
- ATP [c] + glycerol [e] + water [c] => ADP [c] + glycerol [c] + hydrogen ion [c] + phosphate [c] (TX_GL)
   enzyme: glycerol transport via ABC system, encoded by Oligosaccharide or polyol ABC transporter, substrate binding protein (MG_186) + Oligosaccharide or polyol ABC transporter, ATP-binding protein (MG_187) + Oligosaccharide or polyol ABC transporter, permease protein (MG_188) + Oligosaccharide or polyol ABC transporter, permease protein (MG_189); located in m
- ATP [c] + Glycerol 3-phosphate [e] + water [c] => ADP [c] + Glycerol 3-phosphate [c] + hydrogen ion [c] + phosphate [c] (TX_GL3P)
   enzyme: glycerol transport via ABC system, encoded by Oligosaccharide or polyol ABC transporter, substrate binding protein (MG_186) + Oligosaccharide or polyol ABC transporter, ATP-binding protein (MG_187) + Oligosaccharide or polyol ABC transporter, permease protein (MG_188) + Oligosaccharide or polyol ABC transporter, permease protein (MG_189); located in m
- ATP [c] + Doxorubicin [c] + water [c] => ADP [c] + Doxorubicin [e] + hydrogen ion [c] + phosphate [c] (TX_MdlB_doxorubicin)
   enzyme: drug efflux (doxorubicin) via ABC system, encoded by multidrug ABC transporter, ATP-binding/permease protein (MG_014) + multidrug ABC transporter, ATP-binding/permease protein (MG_015); located in m
- ATP [c] + calcium ion [e] + water [c] => ADP [c] + calcium ion [c] + hydrogen ion [c] + phosphate [c] (EC 3.6.3.8; TX_MGTA_CA)
   enzyme: calcium-transporting ATPase, encoded by ATPase, P-type (transporting), HAD superfamily, subfamily IC (MG_071); located in m
- ATP [c] + cupric ion [e] + water [c] => ADP [c] + cupric ion [c] + hydrogen ion [c] + phosphate [c] (EC 3.6.3.4; TX_MGTA_CU)
   enzyme: copper-transporting ATPase, encoded by ATPase, P-type (transporting), HAD superfamily, subfamily IC (MG_071); located in m
- ATP [c] + ferrous iron [e] + water [c] => ADP [c] + ferrous iron [c] + hydrogen ion [c] + phosphate [c] (TX_MGTA_FE2)
   enzyme: iron (II) transporting ATPase, encoded by ATPase, P-type (transporting), HAD superfamily, subfamily IC (MG_071); located in m
- ATP [c] + ferric iron [e] + water [c] => ADP [c] + ferric iron [c] + hydrogen ion [c] + phosphate [c] (EC 3.6.3.30; TX_MGTA_FE3)
   enzyme: iron (III) transporting ATPase, encoded by ATPase, P-type (transporting), HAD superfamily, subfamily IC (MG_071); located in m
- ATP [c] + water [c] + magnesium ion [e] => ADP [c] + hydrogen ion [c] + magnesium ion [c] + phosphate [c] (EC 3.6.3.2; TX_MGTA_MG)
   enzyme: Magnesium-transporting ATPase, encoded by ATPase, P-type (transporting), HAD superfamily, subfamily IC (MG_071); located in m
- ATP [c] + water [c] + manganese ion [e] => ADP [c] + hydrogen ion [c] + manganese ion [c] + phosphate [c] (EC 3.6.3.35; TX_MGTA_MN)
   enzyme: Manganese-transporting ATPase, encoded by ATPase, P-type (transporting), HAD superfamily, subfamily IC (MG_071); located in m
- ATP [c] + water [c] + Molybdate [e] => ADP [c] + hydrogen ion [c] + Molybdate [c] + phosphate [c] (EC 3.6.3.29; TX_MGTA_MOBD)
   enzyme: molybdate transporting ATPase, encoded by ATPase, P-type (transporting), HAD superfamily, subfamily IC (MG_071); located in m
- ATP [c] + water [c] + zinc ion [e] => ADP [c] + hydrogen ion [c] + phosphate [c] + zinc ion [c] (EC 3.6.3.5; TX_MGTA_ZN)
   enzyme: zinc-transporting ATPase, encoded by ATPase, P-type (transporting), HAD superfamily, subfamily IC (MG_071); located in m
- Acriflavine [c] + sodium ion [e] => Acriflavine [e] + sodium ion [c] (TX_NormM_acriflavine)
   enzyme: drug efflux (acriflavine) via sodium antiport, encoded by multidrug efflux pump (MG_447); located in m
- Benzalkonium [c] + sodium ion [e] => Benzalkonium [e] + sodium ion [c] (TX_NormM_benzalkonium)
   enzyme: drug efflux (benzalkonium) via sodium antiport, encoded by multidrug efflux pump (MG_447); located in m
- Berberine [c] + sodium ion [e] => Berberine [e] + sodium ion [c] (TX_NormM_berberine)
   enzyme: drug efflux (berberine) via sodium antiport, encoded by multidrug efflux pump (MG_447); located in m
- ciprofloxacin [c] + sodium ion [e] => ciprofloxacin [e] + sodium ion [c] (TX_NormM_ciprofloxacin)
   enzyme: drug efflux (ciprofloxacin) via sodium antiport, encoded by multidrug efflux pump (MG_447); located in m
- Crystal violet [c] + sodium ion [e] => Crystal violet [e] + sodium ion [c] (TX_NormM_crystalViolet)
   enzyme: drug efflux (crystal violet) via sodium antiport, encoded by multidrug efflux pump (MG_447); located in m
- Doxorubicin [c] + sodium ion [e] => Doxorubicin [e] + sodium ion [c] (TX_NormM_doxorubicin)
   enzyme: drug efflux (doxorubicin) via sodium antiport, encoded by multidrug efflux pump (MG_447); located in m
- Enoxacin [c] + sodium ion [e] => Enoxacin [e] + sodium ion [c] (TX_NormM_enoxacin)
   enzyme: drug efflux (enoxacin) via sodium antiport, encoded by multidrug efflux pump (MG_447); located in m
- Ethidium [c] + sodium ion [e] => Ethidium [e] + sodium ion [c] (TX_NormM_ethidium)
   enzyme: drug efflux (ethidium bromide) via sodium antiport, encoded by multidrug efflux pump (MG_447); located in m
- Lomefloxacin [c] + sodium ion [e] => Lomefloxacin [e] + sodium ion [c] (TX_NormM_lomefloxacin)
   enzyme: drug efflux (lomefloxacin) via sodium antiport, encoded by multidrug efflux pump (MG_447); located in m
- sodium ion [e] + Norfloxacin [c] => sodium ion [c] + Norfloxacin [e] (TX_NormM_norfloxacin)
   enzyme: drug efflux (norfloxacin) via sodium antiport, encoded by multidrug efflux pump (MG_447); located in m
- sodium ion [e] + Novobiocin [c] => sodium ion [c] + Novobiocin [e] (TX_NormM_novobiocin)
   enzyme: drug efflux (novobiocin) via sodium antiport, encoded by multidrug efflux pump (MG_447); located in m
- sodium ion [e] + Proflavine [c] => sodium ion [c] + Proflavine [e] (TX_NormM_proflavine)
   enzyme: drug efflux (proflavine) via sodium antiport, encoded by multidrug efflux pump (MG_447); located in m
- sodium ion [e] + Rhodamine 6G [c] => sodium ion [c] + Rhodamine 6G [e] (TX_NormM_rhodamine6G)
   enzyme: drug efflux (rhodamine 6G) via sodium antiport, encoded by multidrug efflux pump (MG_447); located in m
- sodium ion [e] + tetraphenylphosphonium [c] => sodium ion [c] + tetraphenylphosphonium [e] (TX_NormM_tetraphenylphosphonium)
   enzyme: drug efflux (tetraphenylphosphonium) via sodium antiport, encoded by multidrug efflux pump (MG_447); located in m
- ATP [c] + water [c] + nisin [c] => ADP [c] + hydrogen ion [c] + nisin [e] + phosphate [c] (TX_SalX_nisin)
   enzyme: drug efflux (nisin) via ABC system, encoded by salivaricin A ABC transporter, ATP-binding protein (MG_467) + salivaricin A ABC transporter, permease protein (MG_468) + salivaricin A ABC transporter, ATP-binding protein (MG_526); located in m
- ATP [c] + water [c] + nisin [c] => ADP [c] + hydrogen ion [c] + nisin [e] + phosphate [c] (TX_SunT_nisin)
   enzyme: toxin secretion (nisin) via ABC system, encoded by toxin ABC transporter, ATP-binding/permease protein (MG_390); located in m
